MNXR178738: TRANS-RXNAVI-26433.ce.brachyexp.CPD-1244_CPD-1244

Reaction: alpha-maltose 6'-phosphate (MNXM1104316) [side 1] = alpha-maltose 6'-phosphate (MNXM1104316) [side 2]
Mass and charge balanced. Transport between compartments.
Compounds:
- alpha-maltose 6'-phosphate (MNXM1104316; chebi:57478), C12H21O14P, charge -2, SMILES O=P([O-])([O-])OC[C@H]1O[C@H](O[C@H]2[C@H](O)[C@@H](O)[C@@H](O)O[C@@H]2CO)[C@H](O)[C@@H](O)[C@@H]1O

The same reaction in each source database:
- ModelSEED rxn29403 (TRANS-RXNAVI-26433.ce.brachyexp.CPD-1244_CPD-1244): maltose-6-phosphate [outside] = maltose-6-phosphate [inside]
